Sphingolipid metabolism

Organism: Homo sapiens
Source: Reactome R-HSA-428157; GO: sphingolipid metabolic process (GO:0006665)

Part of: Metabolism of lipids
Child pathways:
- Sphingolipid catabolism
- Glycosphingolipid metabolism
- Sphingolipid de novo biosynthesis

Sphingolipids are derivatives of long chain sphingoid bases such as sphingosine (trans-1,3-dihydroxy 2-amino-4-octadecene), an 18-carbon unsaturated amino alcohol which is the most abundant sphingoid base in mammals. Amide linkage of a fatty acid to sphingosine yields ceramides. Esterification of phosphocholine to ceramides yields sphingomyelin, and ceramide glycosylation yields glycosylceramides. Introduction of sialic acid residues yields gangliosides. These molecules appear to be essential components of cell membranes, and intermediates in the pathways of sphingolipid synthesis and breakdown modulate processes including apoptosis and T cell trafficking.
While sphingolipids are abundant in a wide variety of foodstuffs, these dietary molecules are mostly degraded by the intestinal flora and intestinal enzymes. The body primarily depends on de novo synthesis for its sphingolipid supply (Hannun and Obeid 2008; Merrill 2002). De novo synthesis proceeds in four steps: the condensation of palmitoyl-CoA and serine to form 3-ketosphinganine, the reduction of 3-ketosphinganine to sphinganine, the acylation of sphinganine with a long-chain fatty acyl CoA to form dihydroceramide, and the desaturation of dihydroceramide to form ceramide.
Other sphingolipids involved in signaling are derived from ceramide and its biosynthetic intermediates. These include sphinganine (dihydrosphingosine) 1-phosphate, phytoceramide, sphingosine, and sphingosine 1-phosphate.
Sphingomyelin is synthesized in a single step in the membrane of the Golgi apparatus from ceramides generated in the endoplasmic reticulum (ER) membrane and transferred to the Golgi by CERT (ceramide transfer protein), an isoform of COL4A3BP that is associated with the ER membrane as a complex with PPM1L (protein phosphatase 1-like) and VAPA or VAPB (VAMP-associated proteins A or B). Sphingomyelin synthesis appears to be regulated primarily at the level of this transport process through the reversible phosphorylation of CERT (Saito et al. 2008).
PMID: 12011104, 18216770, 18165232, 28295942

Participating genes (sub-pathways included) (107): A4GALT, ABCC1, ABCG2, ACER1, ACER2, ACER3, ALDH3A2, ALDH3B1, ALDH3B2, ARSA, ARSB, ARSD, ARSF, ARSG, ARSH, ARSI, ARSJ, ARSK, ARSL, ASAH1, ASAH2, B3GALNT1, B3GALT4, B3GNT5, B4GALNT1, B4GALT5, B4GALT6, CERK, CERS1, CERS2, CERS3, CERS4, CERS5, CERS6, CERT1, CSNK1G2, CTSA, CYB5B, DEGS1, DEGS2, ENPP7, FA2H, FUT1, FUT2, GAL3ST1, GALC, GBA1, GBA2, GBA3, GLA, GLB1, GLB1L, GLB1L2, GLB1L3, GM2A, HEXA, HEXB, KDSR, M6PR, MFSD2B, NEU1, NEU2, NEU3, NEU4, ORMDL1, ORMDL2, ORMDL3, OSBP, PLPP1, PLPP2, PLPP3, PPM1L, PRKD1, PRKD2, PRKD3, PSAP, SAMD8, SGMS1, SGMS2, SGPL1, SGPP1, SGPP2, SMPD1, SMPD2, SMPD3, SMPD4, SPHK1, SPHK2, SPNS2, SPTLC1, SPTLC2, SPTLC3, SPTSSA, SPTSSB, ST3GAL2, ST3GAL3, ST3GAL5, ST6GALNAC5, ST6GALNAC6, ST8SIA5, STS, SUMF1, SUMF2, UGCG, UGT8, VAPA, VAPB